# SRCAP complex
Organism: Homo sapiens
Source: HGNC, mainclass

Members (9):
1. ACTL6A, ACTR6, DMAP1, RUVBL1, RUVBL2, SRCAP, VPS72, YEATS4, ZNHIT1